Relations of Homo sapiens RAMP2-AS1 in Comparative Toxicogenomics Database, through Pathway Commons

RAMP2-AS1 is affected by N,N-diethyl-m-toluamide [PMID 28991164]; benzo[a]pyrene [PMID 27901495]; chloropicrin [PMID 26352163, 28476498]; fipronil [PMID 28991164]; propofol [PMID 35238236]; temozolomide [PMID 31758290].